Category: Arginine and proline metabolism
Organism: Homo sapiens
Source: KEGG-PC, pathway

Members (36):
1. ACY1, AGMAT, ALDH18A1, ALDH3A2, ALDH4A1, AMD1, AOC1, ARG1, ASL, ASS1, AZIN2, B4DE40, CARNS1, CKMT2, CPS1, DAO, GAMT, GATM, GLS, GLUD2, GLUL, GOT2, LAP3, NAGS, NOS3, OAT, ODC1, OTC, PRODH, PRODH2, PYCR3, Q05DA4, Q53YE7, SAT2, SMS, SRM